MNXR173369: alpha-N-Acetyl-D-galactosaminide N-acetylgalactosaminohydrolase

Reaction: a globoside Gb4Cer (d18:1(4E)) (MNXM1104521) + N-acetyl-beta-D-galactosamine (MNXM2543) = globoside Para-Forssman (d18:1(4E)) (MNXM734237) + H2O (WATER)
Not balanced or not checked.
Compounds:
- a globoside Gb4Cer (d18:1(4E)) (MNXM1104521; chebi:18259), C45H79N2O23*, charge 0, SMILES [*]C(=O)N[C@@H](CO[C@@H]1O[C@H](CO)[C@@H](O[C@@H]2O[C@H](CO)[C@H](O[C@H]3O[C@H](CO)[C@H](O)[C@H](O[C@@H]4O[C@H](CO)[C@H](O)[C@H](O)[C@H]4NC(C)=O)[C@H]3O)[C@H](O)[C@H]2O)[C@H](O)[C@H]1O)[C@H](O)/C=C/CCCCCCCCCCCCC
- N-acetyl-beta-D-galactosamine (MNXM2543; chebi:28497), C8H15NO6, charge 0, SMILES CC(=O)N[C@@H]1[C@@H](O)[C@@H](O)[C@@H](CO)O[C@H]1O
- globoside Para-Forssman (d18:1(4E)) (MNXM734237; chebi:140784), C53H92N3O28*, charge 0, SMILES [*]C(=O)N[C@@H](CO[C@@H]1O[C@H](CO)[C@@H](O[C@@H]2O[C@H](CO)[C@H](O[C@H]3O[C@H](CO)[C@H](O)[C@H](O[C@@H]4O[C@H](CO)[C@H](O)[C@H](O[C@@H]5O[C@H](CO)[C@H](O)[C@H](O)[C@H]5NC(C)=O)[C@H]4NC(C)=O)[C@H]3O)[C@H](O)[C@H]2O)[C@H](O)[C@H]1O)[C@H](O)/C=C/CCCCCCCCCCCCC
- H2O (WATER; mnx:WATER), H2O, charge 0, SMILES [H]O[H]
EC numbers: 3.2.1.49 (alpha-N-acetylgalactosaminidase)

The same reaction in each source database:
- ModelSEED rxn15450 (alpha-N-Acetyl-D-galactosaminide N-acetylgalactosaminohydrolase; R04183): Globoside + N-Acetyl-beta-D-galactosamine = H2O + Forssman hapten
